MNXR202485: reaction in the MetaNetX namespace

Reaction: AH2 (MNXM1105763) + 2-oxoglutarate (MNXM1368744) + (6S)-3,3-dimethylpiperidine-2,6-dicarboxylate (MNXM1378564) + O2 (MNXM735438) = (2S)-5,5-dimethylpiperidine-2-carboxylate (MNXM1378565) + 2 CO2 (MNXM13) + succinate (MNXM25) + A (MNXM35) + H2O (WATER)
Not balanced or not checked.

The same reaction in each source database:
- Rhea 76587: (6S)-3,3-dimethylpiperidine-2,6-dicarboxylate + 2-oxoglutarate + AH2 + O2 + H(+) = (2S)-5,5-dimethylpiperidine-2-carboxylate + succinate + A + 2 CO2 + H2O
